Possible mechanism underlying the AOPPs-induced CYP1A2 and CYP3A4 downregulation
Advanced oxidation protein products downregulate CYP1A2 and CYP3A4 expression and activity via the NF-κB-mediated signaling pathway in vitro and in vivo. Tianrong Xun, et al. Lab Invest. 2021;101(9):1197-1209. PMC8367815, F8

This study demonstrates that AOPPs significantly decrease the CYP1A2 and CYP3A4 expression and activities via direct activation of the NF-κB pathway and induction of nuclear translocation of NF-κB to inhibit the transcription and translation of CYP1A2 and CYP3A4. As inflammatory cytokines, IL-6 and/or TNF-α may mediate this process.

Possible Homo sapiens genes, matched automatically to the figure's text: IKBKB, CHUK, NFKB1, NFKBIA, TNF, IL6, CYP1A2, CYP3A4
